4-nonylphenol
Oncorhynchus mykiss, Comparative Toxicogenomics Database, MeSH C041594

4-nonylphenol binds to protein:
- ER (PMID 21163906)
- ESR1 (PMID 11944962)

4-nonylphenol results in decreased expression of:
- CHRM1 (PMID 9827057)

Interactions in context:
- 4-nonylphenol binds to and results in increased activity of ESR1 protein (PMID 12206426)
